Pathway figure: SIRT1 negatively regulates amyloid-beta-induced inflammation via the NFKB pathway
Paper: SIRT1 negatively regulates amyloid-beta-induced inflammation via the NF-κB pathway. L. Cao, et al. Braz J Med Biol Res. 2013 Aug;46(8):659-669. PMC3854412, F7
Possible Homo sapiens genes, matched automatically to the figure's text: SIRT1, IL6, RPE

Caption: . Schematic illustration of the effect of OAβ on the NF-κB/SIRT1 pathway in cells and the role of OAβ in the chronic inflammation of AMD in tissue. A, Aβ induces NF-κB signaling via inhibition of SIRT1. 1: Binding of Aβ to an extracellular receptor, such as TLR4, leads to phosphorylation of IKK complex subunits (NEMO, IKKα and IKKβ), which subsequently phosphorylate IκBα and lead to its proteosomal degradation. This then releases NF-κB into the nucleus. 2: Newly liberated NF-κB can be acetylated for full-transcriptional activation. However, the acetylated NF-κB can also be deacetylated by SIRT1. This action of SIRT1 promotes IκBα binding and nuclear export of the deacetylated NF-κB complex, which terminates the NF-κB response and replenishes the cytoplasmic pool of latent NF-κB/IκBα complexes. B, Aβ-induced expression of IL-8, IL-6 and MMP-9 contributes to chronic inflammation in age-related macular degeneration. Figure adapted from Refs. 11,33,38.
